Organism: Escherichia coli K-12 MG1655
EC: 2.3.1.9
Location: Cytoplasm (Potential)
General function: Involved in transferase activity, transferring acyl groups other than amino-acyl groups
Specific function: 2 acetyl-CoA = CoA + acetoacetyl-CoA

## Reactions
2 Acetyl-CoA <=> Acetoacetyl-CoA + Coenzyme A (R00238; PMID 21988831)
Acetyl-CoA + Butanoyl-CoA <=> Coenzyme A + 3-Oxohexanoyl-CoA

## Metabolites
3-Oxohexanoyl-CoA; Acetoacetyl-CoA; Acetyl-CoA; Butyryl-CoA; Coenzyme A

## Gene Ontology
Function: catalytic activity; transferase activity; transferase activity, transferring acyl groups; transferase activity, transferring acyl groups other than amino-acyl groups
Process: metabolic process

## References
PMID 9278503, PMID 16738553, PMID 9097040

Protein: Acetyl-CoA acetyltransferase (atoB, b2224, UniProt P76461); also called Acetoacetyl-CoA thiolase